Schematic diagram illustrating the proposed signaling pathway involved in particulate matter (PM)-upregulation of IL-6 and COX-II expression via miR-137
Urban Particulate Matter Enhances ROS/IL-6/COX-II Production by Inhibiting MicroRNA-137 in Synovial Fibroblast of Rheumatoid Arthritis. Ming-Horng Tsai, et al. Cells. 2020 Jun;9(6):1378. PMC7348867, F7

Schematic diagram illustrating the proposed signaling pathway involved in particulate matter (PM)-upregulation of IL-6 and COX-II expression via miR-137. PMs increase generation of reactive oxygen species (ROS) and in turn activate MAPK signaling pathways that cause increased IL-6 and COX-II through downregulation of miRNA-137.
